Beclomethasone
Homo sapiens, Comparative Toxicogenomics Database, MeSH D001507

Beclomethasone results in decreased expression of protein:
- CCL2, VEGFA (PMID 20116850)
- CXCL8, IL1RN (PMID 11015126)
- BGLAP (PMID 7746775)
- CCL5 (PMID 8534483)
- FOS (PMID 9797757)
- IL1B (PMID 9176529)
- IL2RA (PMID 8111605)
- IL5 (PMID 10813552)
- MMP9 (PMID 10452757)
- NOS2 (PMID 12668791)
- RNASE2 (PMID 12166584)
- RNASE3 (PMID 10513351)

Beclomethasone results in increased expression of mRNA:
- ABCB1, ABCB4, ABCC1, UGT2B11, UGT2B4 (PMID 15370884)
- ADRB2 (PMID 15679717)
- CYP3A5 (PMID 12538830)
- GGT5 (PMID 11447392)
- KLK3 (PMID 9815800)
- NR3C1 (PMID 24555085)

Beclomethasone results in increased activity of protein:
- NR3C1, NR3C2 (PMID 15362971)
- ABCG2 (PMID 16442095)
- CASP9 (PMID 11734450)
- CSF2 (PMID 11730731)
- GGT5 (PMID 11447392)
- IL13 (PMID 17988555)
- NR1I2 (PMID 21068194)

Beclomethasone results in decreased secretion of protein:
- IL10, TNF (PMID 9819297)
- CSF2 (PMID 10868704)
- CXCL10 (PMID 17996064)
- IL1B (PMID 7545059)
- LTF (PMID 11112886)

Beclomethasone results in increased expression of protein:
- CCL3, CCL4 (PMID 20116850)
- ABCB1 (PMID 22464980)
- CAT (PMID 10445599)
- TIMP1 (PMID 10452757)

Beclomethasone results in decreased activity of protein:
- ACP5 (PMID 8429434)
- FGF2 (PMID 18076728)
- PLA2G4A (PMID 15337628)

Beclomethasone results in decreased expression of mRNA:
- BDKRB1 (PMID 18039523)
- CCL5 (PMID 8534483)
- CYP2S1 (PMID 22155357)

Beclomethasone affects the localization of protein:
- NR3C1 (PMID 15860753)

Beclomethasone binds to protein:
- NR3C1 (PMID 16507850)

Interactions in context:
- ABCB1 protein results in increased secretion of Beclomethasone (PMID 22464980)
- Beclomethasone inhibits the reaction [ABCB1 protein results in decreased susceptibility to Doxorubicin] (PMID 16442095)
- Beclomethasone inhibits the reaction [ABCB1 protein results in increased export of fluorexon] (PMID 16442095)
- Elacridar inhibits the reaction [ABCB1 protein results in increased secretion of Beclomethasone] (PMID 22464980)
- valspodar inhibits the reaction [ABCB1 protein results in increased secretion of Beclomethasone] (PMID 22464980)
- Beclomethasone inhibits the reaction [ABCG2 protein affects the transport of 2-amino-1-methyl-6-phenylimidazo(4,5-b)pyridine] (PMID 15365089)
- Beclomethasone inhibits the reaction [ABCG2 protein results in increased export of Mitoxantrone] (PMID 16442095)
- Beclomethasone inhibits the reaction [IL13 protein results in increased expression of CCL11 protein] (PMID 17988555)
- [Beclomethasone co-treated with Albuterol] results in decreased secretion of CCL5 protein (PMID 15679717)
- [Beclomethasone co-treated with Formoterol Fumarate] results in decreased secretion of CCL5 protein (PMID 15679717)
- Beclomethasone inhibits the reaction [TNF protein results in increased secretion of CCL5 protein] (PMID 10903220, 14643170)
- Albuterol promotes the reaction [Beclomethasone inhibits the reaction [FGF2 protein results in decreased expression of CD44 protein]] (PMID 18076728)
- Albuterol promotes the reaction [Beclomethasone inhibits the reaction [IL4 protein results in decreased expression of CD44 protein]] (PMID 18076728)
- Beclomethasone inhibits the reaction [FGF2 protein results in decreased expression of CD44 protein] (PMID 18076728)
- Beclomethasone inhibits the reaction [IL4 protein results in decreased expression of CD44 protein] (PMID 18076728)
- Formoterol Fumarate promotes the reaction [Beclomethasone inhibits the reaction [FGF2 protein results in decreased expression of CD44 protein]] (PMID 18076728)
- Formoterol Fumarate promotes the reaction [Beclomethasone inhibits the reaction [IL4 protein results in decreased expression of CD44 protein]] (PMID 18076728)
- [Beclomethasone co-treated with Albuterol] results in decreased secretion of CSF2 protein (PMID 15679717)
- [Beclomethasone co-treated with Formoterol Fumarate] results in decreased secretion of CSF2 protein (PMID 15679717)
- Beclomethasone inhibits the reaction [Antigens, Dermatophagoides results in increased expression of CSF2 mRNA] (PMID 11167953)
- Beclomethasone inhibits the reaction [Antigens, Dermatophagoides results in increased secretion of CSF2 protein] (PMID 11167953)
- Beclomethasone inhibits the reaction [IL1B protein results in increased secretion of CSF2 protein] (PMID 10460758)
- [Beclomethasone co-treated with Albuterol] results in decreased secretion of CXCL8 protein (PMID 15679717)
- [Beclomethasone co-treated with Formoterol Fumarate] results in decreased secretion of CXCL8 protein (PMID 15679717)
- Beclomethasone inhibits the reaction [TNF protein results in increased secretion of CXCL8 protein] (PMID 14643170)
- 1-aminobenzotriazole inhibits the reaction [Beclomethasone results in increased expression of CYP3A5 mRNA] (PMID 24555085)
- Ketoconazole inhibits the reaction [Beclomethasone results in increased expression of CYP3A5 mRNA] (PMID 24555085)
- Mifepristone inhibits the reaction [Beclomethasone results in increased expression of CYP3A5 mRNA] (PMID 12538830)
- Paraoxon inhibits the reaction [Beclomethasone results in increased expression of CYP3A5 mRNA] (PMID 24555085)
- Physostigmine inhibits the reaction [Beclomethasone results in increased expression of CYP3A5 mRNA] (PMID 24555085)
- Albuterol promotes the reaction [Beclomethasone inhibits the reaction [FGF2 protein results in decreased expression of THY1 protein]] (PMID 18076728)
- Albuterol promotes the reaction [Beclomethasone results in decreased activity of FGF2 protein] (PMID 18076728)
- [Beclomethasone co-treated with Albuterol] inhibits the reaction [FGF2 protein results in increased secretion of FN1 protein] (PMID 18076728)
- [Beclomethasone co-treated with Formoterol Fumarate] inhibits the reaction [FGF2 protein results in increased secretion of FN1 protein] (PMID 18076728)
- Beclomethasone inhibits the reaction [FGF2 protein results in decreased expression of THY1 protein] (PMID 18076728)
- Formoterol Fumarate promotes the reaction [Beclomethasone inhibits the reaction [FGF2 protein results in decreased expression of THY1 protein]] (PMID 18076728)
- Formoterol Fumarate promotes the reaction [Beclomethasone results in decreased activity of FGF2 protein] (PMID 18076728)
- [Beclomethasone results in increased activity of GGT5 protein] which results in increased metabolism of Leukotriene C4 (PMID 11447392)
- HSD11B2 protein results in increased metabolism of Beclomethasone (PMID 16549198)
- Beclomethasone inhibits the reaction [TNF protein results in increased expression of ICAM1 protein] (PMID 9150321)
- Beclomethasone inhibits the reaction [IL13 protein results in increased expression of IL6 mRNA] (PMID 17988555)
- Beclomethasone inhibits the reaction [IL13 protein results in increased expression of IL6 protein] (PMID 17988555)
- Beclomethasone inhibits the reaction [IL1B protein results in increased expression of SELE mRNA] (PMID 9371735)
- Beclomethasone inhibits the reaction [Lipopolysaccharides results in increased expression of IL1B protein] (PMID 15337628)
- Beclomethasone inhibits the reaction [Antigens, Dermatophagoides results in increased expression of IL3 mRNA] (PMID 11167953)
- Beclomethasone inhibits the reaction [Antigens, Dermatophagoides results in increased secretion of IL3 protein] (PMID 11167953)
- Beclomethasone inhibits the reaction [Antigens, Dermatophagoides results in increased expression of IL5 mRNA] (PMID 11167953)
- Beclomethasone inhibits the reaction [Antigens, Dermatophagoides results in increased secretion of IL5 protein] (PMID 11167953)
- Beclomethasone inhibits the reaction [methylcholine results in increased secretion of LTF protein] (PMID 11112886)
- MEFV mutant form results in increased susceptibility to Beclomethasone (PMID 20828792)
- Beclomethasone inhibits the reaction [Tetradecanoylphorbol Acetate results in increased activity of MMP2 protein] (PMID 10455257)
- Beclomethasone inhibits the reaction [Tetradecanoylphorbol Acetate results in increased activity of MMP9 protein] (PMID 10455257)
- Beclomethasone affects the localization of and results in increased activity of NR3C1 protein (PMID 15862954)
- Beclomethasone binds to and results in increased activity of NR3C1 protein (PMID 2207292)
- [Beclomethasone co-treated with Albuterol] affects the localization of NR3C1 protein (PMID 15679717)
- [Beclomethasone co-treated with Formoterol Fumarate] affects the localization of NR3C1 protein (PMID 15679717)
- Beclomethasone inhibits the reaction [Lipopolysaccharides results in increased expression of PLA1A mRNA] (PMID 20573295)
- Beclomethasone inhibits the reaction [Lipopolysaccharides results in increased expression of PLA2G4A mRNA] (PMID 20573295)
- Beclomethasone affects the reaction [Allergens results in increased expression of RNASE3 protein] (PMID 10573242)
- [Salmeterol Xinafoate co-treated with Beclomethasone] affects the reaction [Allergens results in increased expression of RNASE3 protein] (PMID 10573242)
- Beclomethasone inhibits the reaction [SLC22A2 protein results in increased uptake of 4-(4-dimethylaminostyryl)-1-methylpyridinium] (PMID 21599003)
- Beclomethasone inhibits the reaction [Lipopolysaccharides results in increased expression of TNF protein] (PMID 8937731)
- Beclomethasone inhibits the reaction [TNF protein results in increased expression of VCAM1 protein] (PMID 10100995)

Effects on cell and tissue processes:
- Beclomethasone results in increased apoptotic process, in Eosinophils (PMID 11040338)
- Mifepristone inhibits the reaction [Beclomethasone results in increased apoptotic process], in Eosinophils (PMID 11040338)
- [Dronabinol affects glucocorticoid metabolic process] which results in decreased hydrolysis of Beclomethasone, in Lung (PMID 36283465)
- Beclomethasone results in decreased lymphocyte activation, in Lung (PMID 8111605)
- Beclomethasone results in decreased lymphocyte activation, in T-Lymphocytes (PMID 9314351)
- Beclomethasone results in increased vasoconstriction, in Blood Vessels (PMID 6958496)
